Pathway figure: Anti-cancer mechanisms of PDE5 inhibitors
Paper: Advancements in Phosphodiesterase 5 Inhibitors: Unveiling Present and Future Perspectives. Ahmed K. ElHady, et al. Pharmaceuticals (Basel). 2023 Sep;16(9):1266. PMC10536424, F3
Text mining of the figure suggests these Homo sapiens genes: NOS2, ARG1, CCND1, MTOR

Caption: Anti-cancer mechanisms of PDE5 inhibitors. Via activation of the cGMP/PKG signaling cascade, PDE5-Is can induce apoptosis in cancer cells via various pathways; activation of c-Jun NH2-terminal kinase (JNK) via phosphorylation of mitogen-activated protein kinase kinase kinase 1 (MEKK1), phosphorylation of β-catenin and inducing its proteosomal degradation which leads to decreased expression of Wnt/β-catenin regulated proteins, such as cyclin D1 and survivin in addition to blocking the phosphoinositide 3-kinase (PI3K)/AKT/mammalian target of rapamycin (mTOR) and the mitogen-activated protein kinase kinase/extracellular signal-regulated kinase (MEK/ERK) signaling pathways. PDE5-Is could also increase intracellular levels of other chemotherapeutic agents via inhibition of the ATP-binding cassette (ABC) transporter-mediated drug efflux, averting multidrug resistance (MDR) in addition to increasing cellular drug uptake via enhancing endocytosis. Moreover, PDE5-Is synergize with other chemotherapeutic agents via boosting various apoptotic, autophagy, mitotic arrest and chaperone degradation pathways. PDE5-Is can also abrogate the function of myeloid-derived suppressor cells (MDSCs) via suppression of arginase-1 (Arg-1) and nitric oxide synthase–2 (NOS-2) production. This results in enhanced intratumoral T-cell infiltration and activation and restores both systemic and tumor-specific immunity. P = phosphorylation.
